# Smurf2 (SMAD specific E3 ubiquitin protein ligase 2)

Organism: Mus musculus
Source: TRRUST v2
Content: regulatory links found by sentence-based text mining and checked by hand

Repressed targets (2):
- Runx2 (runt related transcription factor 2): PMID 24961731
- Mavs (mitochondrial antiviral signaling protein): PMID 24729608

Targets, direction not stated (1):
- Rap1b (RAS related protein 1b): PMID 18842593
